Organism: Schizophyllum commune (Split gill fungus)

Member: Endo-1,4-beta-xylanase A, gene XYNA, UniProt P35809, EC 3.2.1.8
  Endohydrolysis of (1->4)-beta-D-xylosidic linkages in xylans.
  Location: Secreted

Pathway: xylan degradation (glycan degradation) in Schizophyllum commune (Split gill fungus).
